MNXR145336: 3-deoxy-manno-octulosonate cytidylyltransferase

Reaction: CTP (MNXM1103718) + 3-deoxy-D-manno-octulosonate (MNXM734869) = diphosphate (MNXM11) + CMP-3-deoxy-D-manno-octulosonate (MNXM737872)
Mass and charge balanced.
Compounds:
- CTP (MNXM1103718; chebi:37563), C9H12N3O14P3, charge -4, SMILES NC1=NC(=O)N([C@@H]2O[C@H](COP(=O)([O-])OP(=O)([O-])OP(=O)([O-])[O-])[C@@H](O)[C@H]2O)C=C1
- 3-deoxy-D-manno-octulosonate (MNXM734869; chebi:16064), C8H13O8, charge -1, SMILES O=C([O-])C(=O)C[C@@H](O)[C@@H](O)[C@H](O)[C@H](O)CO
- diphosphate (MNXM11; chebi:33019), HO7P2, charge -3, SMILES [H]OP(=O)([O-])OP(=O)([O-])[O-]
- CMP-3-deoxy-D-manno-octulosonate (MNXM737872; biggM:ckdo), C17H24N3O15P, charge -2, SMILES NC1=NC(=O)N(C2OC(COP(=O)([O-])OC3(C(=O)[O-])CC(O)C(O)C(C(O)CO)O3)C(O)C2O)C=C1
EC numbers: 2.7.7.38 (3-deoxy-manno-octulosonate cytidylyltransferase)

The same reaction in each source database:
- BiGG KDOCT2 (3-deoxy-manno-octulosonate cytidylyltransferase): CMP-3-deoxy-D-manno-octulosonate + Diphosphate = CTP C9H12N3O14P3 + 3-Deoxy-D-manno-2-octulosonate
